tirandamycin F (cpd33414) in ModelSEED biochemistry

formula C22H28NO6, charge -1, mass 403.474; SMILES CC1=C[C@H](O)C2OC1(C)O[C@H]([C@H](C)/C=C(C)/C=C/C([O-])=C1\C(=O)CNC1=O)[C@H]2C; InChIKey ADEAEUKXVJOXIM-FFIMWSCDSA-M

MetaCyc CPD-18219

Formed in:
- NADPH + O2 + H+ + tirandamycin C => H2O + NADP + tirandamycin F (rxn41834, EC 1.14.13.M8)
Consumed in:
- Acceptor + tirandamycin F <=> Donor-H2 + tirandamycin D (rxn46379)
- NADPH + O2 + H+ + tirandamycin F => H2O + NADP + tirandamycin E (rxn47636, EC 1.14.13.M7)